MNXR185160: reaction in the MetaNetX namespace

Reaction: DNA-thymidine-deoxycytidine-dimer (MNXM1091405) + hn (MNXM162292) = DNA-thymidines (MNXM1101053) + DNA-Cytosines (MNXM511576)
Not balanced or not checked.

The same reaction in each source database:
- ModelSEED rxn43452: hn + DNA-thymidine-deoxycytidine-dimer = DNA-Cytosines + DNA-thymidines
